SDC2
Type: protein
Organism: Homo sapiens
Identifier: P34741
Protein name: Syndecan-2

Curated causal relations that act on it:
PRKCA (Protein kinase C alpha type) acts, with unknown effect, on SDC2 by phosphorylation at Ser188 (LGERKPSsAAYQKAP), Ser187 (DLGERKPsSAAYQKA).
  Evidence (PMID 9244383; in vitro): We investigated phosphorylation of syndecan-2 cytoplasmic domain by PKC   Peptide mapping and substitution studies showed that both serines were phosphoacceptors, but each had slightly different affinity, with that of serine-197 being higher than serine-198.

PRKCB (Protein kinase C beta type) acts, with unknown effect, on SDC2 by phosphorylation at Ser188 (LGERKPSsAAYQKAP), Ser187 (DLGERKPsSAAYQKA).
  Evidence (PMID 9244383; in vitro): We investigated phosphorylation of syndecan-2 cytoplasmic domain by PKC   Peptide mapping and substitution studies showed that both serines were phosphoacceptors, but each had slightly different affinity, with that of serine-197 being higher than serine-198.

PRKCG (Protein kinase C gamma type) acts, with unknown effect, on SDC2 by phosphorylation at Ser187 (DLGERKPsSAAYQKA), Ser188 (LGERKPSsAAYQKAP).
  Evidence (PMID 9244383; in vitro): We investigated phosphorylation of syndecan-2 cytoplasmic domain by PKC   Peptide mapping and substitution studies showed that both serines were phosphoacceptors, but each had slightly different affinity, with that of serine-197 being higher than serine-198.